THUMPD1: pathway-derived functional interactions
Reactome functional interaction network. Organism: Homo sapiens.

- THUMPD1 is functionally linked, without direction, to [same complex] NAT10.